Organism: Homo sapiens
Source: CORUM
Purification: anti tag coimmunoprecipitation
Reference: PMID 11839798

Subunits (3):
- RUVBL1 (RuvB like AAA ATPase 1): RuvB-like 1
- ACTL6A (actin like 6A): Actin-like protein 6A
- RUVBL2 (RuvB like AAA ATPase 2): RuvB-like 2

Complex: TIP49-TIP48-BAF53 complex
Functions: nucleus; chromosome organization
